One subsystem of Jerby2010_Liver_Metabolism (BioModels MODEL1009150002), a genome-scale metabolic model of an unnamed organism: 19 reactions and 18 genes.

1. ornithine transaminase reversible (m), EC 2.6.1.13
   2-Oxoglutarate + Ornithine ⇌ L-Glutamate 5-semialdehyde + L-Glutamate  (mitochondrion)
   Genes: 4942.1

2. glutamate 5-kinase (m), EC 2.7.2.11
   ATP + L-Glutamate → ADP + L-Glutamate 5-phosphate  (mitochondrion)
   Genes: 5832.1

3. glutamate-5-semialdehyde dehydrogenase (m), EC 1.2.1.41
   L-Glutamate 5-phosphate + H+ + NADPH → L-Glutamate 5-semialdehyde + NADP+ + Phosphate  (mitochondrion)
   Genes: 5832.1

4. Sarcosine dehydrogenase (m)
   FAD + Sarcosine + 5,6,7,8-Tetrahydrofolate → FADH2 + Glycine + 5,10-Methylenetetrahydrofolate  (mitochondrion)
   Genes: 1757.1

5. glycine amidinotransferase (c), EC 2.1.4.1
   L-Arginine + Glycine ⇌ Guanidinoacetate + Ornithine  (cytoplasm)
   Genes: 2628.1

6. guanidinoacetate N-methyltransferase (c), EC 2.1.1.2
   S-Adenosyl-L-methionine + Guanidinoacetate ⇌ S-Adenosyl-L-homocysteine + Creatine + H+  (cytoplasm)
   Genes: (2593.1) or (2593.2)

7. ATP Creatine kinase (c), EC 2.7.3.2
   ATP + Creatine ⇌ ADP + Phosphocreatine  (cytoplasm)
   Genes: (1152.1) or (1158.1) and (1152.1) or (1158.1)

8. Creatine transport to/from mitochondria via diffusion
   Creatine [cytoplasm] → Creatine [mitochondrion]

9. ATP Creatine kinase, EC 2.7.3.2
   ATP + Creatine ⇌ ADP + Phosphocreatine  (mitochondrion)
   Genes: (1159.1) or (1160.1)

10. Phosphocreatine transport to/from mitochondria via diffusion
   Phosphocreatine [mitochondrion] → Phosphocreatine [cytoplasm]

11. Ornithine Decarboxylase, EC 4.1.1.17
   H+ + Ornithine → CO2 + Putrescine  (cytoplasm)
   Genes: 4953.1

12. spermidine synthase, EC 2.5.1.16
   S-Adenosylmethioninamine + Putrescine → 5-Methylthioadenosine + H+ + Spermidine  (cytoplasm)
   Genes: 6723.1

13. spermine synthase, EC 2.5.1.16, 2.5.1.22
   S-Adenosylmethioninamine + Spermidine → 5-Methylthioadenosine + H+ + Spermine  (cytoplasm)
   Genes: 6611.1

14. pyrroline-5-carboxylate reductase, EC 1.5.1.2, 1.5.99.8
   1-Pyrroline-5-carboxylate + 2 H+ + NADH → NAD+ + L-Proline  (cytoplasm)
   Genes: (29920.1) or (65263.1)

15. arginase, EC 3.5.3.1
   L-Arginine + H2O → Ornithine + Urea  (cytoplasm)
   Genes: 383.1

16. Urea transport via diffusion
   Urea [cytoplasm] ⇌ Urea [mitochondrion]
   Genes: 366.1

17. HCO3 equilibration reaction, EC 4.2.1.1
   CO2 + H2O ⇌ H+ + Bicarbonate  (mitochondrion)

18. pyrroline-5-carboxylate reductase, EC 1.5.1.2
   1-Pyrroline-5-carboxylate + 2 H+ + NADPH → NADP+ + L-Proline  (cytoplasm)
   Genes: (29920.1) or (65263.1)

19. ornithine carbamoyltransferase, irreversible, EC 2.1.3.3
   Carbamoyl phosphate + Ornithine → L-Citrulline + H+ + Phosphate  (mitochondrion)
   Genes: 5009.1

Subsystem: Urea cycle/amino group metabolism